Complex: CD63-syntenin-1 complex
Species: Homo sapiens
Database: CORUM
Description: Electron microscopy and immunofluorescence experiments indicate that the CD63-syntenin-1complex controls delivery of internalised viral particles to multivesicular endosomes. (PMID: 27578500)
Synonyms: CD63-SDCBP complex
Functions: endosome membrane permeabilization involved in viral entry into host cell
Cell line: HeLa cells
Purification: electron microscopy; fluorescence technology
Reference: PMID 27578500

Subunits (2):
- SDCBP (syndecan binding protein): Syntenin-1
- CD63 (CD63 molecule): CD63 antigen
